Organism: Escherichia coli K-12 MG1655
Location: Cell inner membrane; Multi-pass membrane protein
General function: Involved in sodium:hydrogen antiporter activity
Specific function: Na(+)/H(+) antiporter that extrudes sodium in exchange for external protons. Catalyzes the exchange of 3 H(+) per 2 Na(+). Has a high affinity for sodium, but can also transport lithium. Activity is weakly pH-dependent. Essential for regulation of intracellular pH under alkaline conditions

## Metabolites
Hydrogen ion; Sodium

## Gene Ontology
Component: cell part; integral to membrane; intrinsic to membrane; membrane part
Function: cation transmembrane transporter activity; hydrogen ion transmembrane transporter activity; inorganic cation transmembrane transporter activity; ion transmembrane transporter activity; monovalent cation:hydrogen antiporter activity; monovalent inorganic cation transmembrane transporter activity; sodium:hydrogen antiporter activity; substrate-specific transmembrane transporter activity; transmembrane transporter activity; transporter activity
Process: cation transport; establishment of localization; ion transport; monovalent inorganic cation transport; sodium ion transport; transport

## References
PMID 9278503, PMID 15919996, PMID 16738553, PMID 8019504, PMID 8905232, PMID 8093613, PMID 1317851, PMID 7929345, PMID 7822245

Protein: Na(+)/H(+) antiporter nhaB (nhaB, b1186, UniProt P0AFA7); also called Sodium/proton antiporter nhaB